hsa-miR-483-3p
Mus musculus, miRTarBase

Content: experimentally tested microRNA to target interactions; genes are those of the organism named

Repressed targets with strong evidence (3):
- Gmnn (geminin): Luciferase reporter assay, qRT-PCR, Other; PMID 21305051
- Nhp2 (NHP2 ribonucleoprotein): Luciferase reporter assay, qRT-PCR, Other; PMID 21305051
- Ube2c (ubiquitin-conjugating enzyme E2C): Luciferase reporter assay, qRT-PCR, Other; PMID 21305051

Weak evidence from HITS-CLIP聽, PMID 24038734 (2):
- Ankrd69 (ankyrin repeat domain 69)
- Unc5b (unc-5 netrin receptor B)
